Enzyme: 2-methoxy-6-polyprenylphenol 4-hydroxylase
EC 1.14.15.46
Class: Oxidoreductases > Acting on paired donors, with incorporation or reduction of molecular oxygen > With reduced iron-sulfur protein as one donor, and incorporation of one atom of oxygen into the other donor
Systematic name: 2-methoxy-6-(all-trans-polyprenyl)phenol,ferredoxin:oxygen oxidoreductase (4-hydroxylating)
Also called: COQ6 (ambiguous)

## Reaction
2-methoxy-6-(all-trans-polyprenyl)phenol + 2 reduced [2Fe-2S]-[ferredoxin] + O2 + 2 H+ = 2-methoxy-6-(all-trans-polyprenyl)-1,4-benzoquinol + 2 oxidized [2Fe-2S]-[ferredoxin] + H2O

## Reactions in KEGG
2-Polyprenyl-6-methoxyphenol + 2 Reduced [2Fe-2S] ferredoxin + Oxygen + 2 H+ <=> 2-Methoxy-6-all-trans-polyprenyl-1,4-benzoquinol + 2 Oxidized [2Fe-2S] ferredoxin + H2O (R13426)

## Substrates
2-methoxy-6-(all-trans-polyprenyl)phenol; reduced [2Fe-2S]-[ferredoxin]; O2; H+

## Products
2-methoxy-6-all-trans-polyprenyl-1,4-benzoquinol; oxidized [2Fe-2S]-[ferredoxin]; H2O

## Pathways
Ubiquinone and other terpenoid-quinone biosynthesis (map00130)
Metabolic pathways (map01100)
Biosynthesis of secondary metabolites (map01110)

## Comment
The enzyme, found in eukaryotes, is involved in the biosynthesis of ubiquinone. The vertebrate enzyme catalyses two hydroxylations in the pathway at the positions meta to the prenyl side chain (the other hydroxylation is classified as EC 1.14.15.45, 4-hydroxy-3-polyprenylbenzoate 5-hydroxylase). The number of isoprenoid subunits in the side chain varies in different species. The enzyme does not have any specificity concerning the length of the polyprenyl tail, and accepts tails of various lengths with similar efficiency.

## Orthologs
4-hydroxy-3-polyprenylbenzoate 5-hydroxylase / 2-methoxy-6-polyprenylphenol 4-hydroxylase (COQ6, K06126): human COQ6; budding yeast COQ6; Arabidopsis AT3G24200

## History
EC 1.14.15.46 created 2024

## References
Nicoll CR et al. In vitro construction of the COQ metabolon unveils the molecular determinants of coenzyme Q biosynthesis. Nat Catal 7:148-160 (2024) PMID:38425362
